Organism: Mus musculus
Source: TRRUST v2
Content: regulatory links found by sentence-based text mining and checked by hand

Activated targets (6):
- Ptgs2 (prostaglandin-endoperoxide synthase 2): PMID 20498636
- Rela (Rela proto-oncogene, NFKB subunit): PMID 17045925
- Pax5 (paired box 5): PMID 14594818
- Nfkb1 (nuclear factor of kappa light polypeptide gene enhancer in B cells 1, p105): PMID 17045925, 20498636, 19268524
- Ccl12 (C-C motif chemokine ligand 12): PMID 17045925
- Blk (Blk proto-oncogene, Src family tyrosine kinase): PMID 14594818

Repressed targets (1):
- Tlr4 (toll-like receptor 4): PMID 14706822

Targets, direction not stated (1):
- Apod (apolipoprotein D): PMID 20493910

Transcription factor: Apex1 (apurinic/apyrimidinic endonuclease 1)
